Relations of Homo sapiens PPM1D in Comparative Toxicogenomics Database, through Pathway Commons
Gene-to-gene relations here were derived automatically, often by joining two papers through a shared chemical. They need not mean that one gene acts on the other.

PPM1D changes the state of CHEK2 [PMID 18482988]; MAPK14 [PMID 18482988].
PPM1D has its expression controlled by INS [PMID 28628672]; MIR29A [PMID 21175813]; NOG [PMID 27188386]; TP53 [PMID 15016801, 17982676, 22100608, 36634904].
PPM1D is affected by (-)-demecolcine [PMID 23649840]; (S)-colchicine [PMID 24211769]; (S)-naringenin [PMID 36235125]; 17beta-estradiol [PMID 16514628]; 17beta-hydroxy-5alpha-androstan-3-one [PMID 29581250]; 2-methylcholine [PMID 21179406]; 3-isobutyl-1-methyl-7H-xanthine [PMID 28628672]; 3-methylcholanthrene [PMID 22100608]; 5-aza-2'-deoxycytidine [PMID 23300844]; 5-fluorouracil [PMID 14665630, 17982676]; Arsenic [PMID 25304211]; Arsenic Trioxide [PMID 18482988, 21175813]; Copper [PMID 30911355]; Dioxins [PMID 22100608]; FR900359 [PMID 37730182]; N(alpha)-methyl-L-tryptophan [PMID 31054353]; N-Nitrosopyrrolidine [PMID 32234424]; Resveratrol [PMID 23557933]; Rosiglitazone [PMID 25596134]; Zinc deficiency [PMID 18593933]; adefovir pivoxil [PMID 25596134]; adenine [PMID 24211769]; afimoxifene [PMID 16514628]; aflatoxin B1 [PMID 19770486, 20106945, 21632981, 21641981, 22100608, 27153756]; all-trans-retinoic acid [PMID 23724009].
PPM1D is affected by antimycin A [PMID 33512557]; benzo[a]pyrene [PMID 19770486, 20106945, 21632981, 21873647, 22316170, 22409540 and 1 more]; benzo[a]pyrene diol epoxide I [PMID 20382639, 26238291, 28593498]; bisphenol A [PMID 28628672, 36235125, 36982678]; bisphenol F [PMID 28628672]; butanal [PMID 26079696]; cadmium dichloride [PMID 25596134]; cadmium sulfate [PMID 21783983]; caffeine [PMID 35688186]; chelator [PMID 30911355]; chloroacetaldehyde [PMID 25596134]; cisplatin [PMID 21532991, 23300844, 24280081, 25270620, 33545341]; clodronic acid [PMID 25596134]; cobalt dichloride [PMID 19376846]; coumarin [PMID 35688186]; crocidolite asbestos [PMID 18687144]; deoxynivalenol [PMID 31863870]; dexamethasone [PMID 28628672]; dibenzo[a,l]pyrene [PMID 22409540]; dioxygen [PMID 25596134]; disodium selenite [PMID 18175754]; dorsomorphin [PMID 27188386]; doxorubicin [PMID 36634904]; emodin [PMID 16045814]; ethyl methanesulfonate [PMID 23649840].
PPM1D is affected by etoposide [PMID 25078064]; formaldehyde [PMID 20655997, 23649840]; fulvestrant [PMID 16514628]; hydrogen peroxide [PMID 12414654]; hydroquinone [PMID 23416264]; hydroxyurea [PMID 24211769]; ifosfamide [PMID 25596134]; indometacin [PMID 28628672]; irinotecan [PMID 18927307]; menadione [PMID 12414654]; mercury dibromide [PMID 26272509, 27188386]; methyl methanesulfonate [PMID 22100608, 23649840, 25078064]; nitric oxide [PMID 15126337]; ochratoxin A [PMID 23358140, 30559759]; p-chloromercuribenzoic acid [PMID 26272509, 27188386]; paracetamol [PMID 21420995, 22230336, 33387578]; pentanal [PMID 26079696]; phenol [PMID 17547211]; phenylmercury acetate [PMID 26272509, 27188386]; potassium bromate [PMID 30559759]; quercetin [PMID 21632981, 25078064]; raloxifene hydrochloride [PMID 16514628]; rotenone [PMID 33512557]; sunitinib [PMID 31533062]; tert-butyl hydroperoxide [PMID 12414654].
PPM1D is affected by testosterone [PMID 33359661]; tris(2-butoxyethyl) phosphate [PMID 29024780]; valproic acid [PMID 23179753, 29154799]; wortmannin [PMID 22409540].